Illustrations of TRPV6 as a critical regulator in osteoclastic bone resorption
The calcium channel TRPV6 is a novel regulator of RANKL‐induced osteoclastic differentiation and bone absorption activity through the IGF–PI3K–AKT pathway. Jun Ma, et al. Cell Prolif. 2021 Jan;54(1):e12955. PMC7791174, F7

Illustrations of TRPV6 as a critical regulator in osteoclastic bone resorption. TRPV6 negatively regulates osteoclast formation and bone resorption by inhibiting the IGF/PI3K/AKT signalling pathway

Automatic matches of the figure's words to Homo sapiens gene names (unchecked): TRPV6, IGFBP1, IGF1R
